MNXR122599: reaction in the MetaNetX namespace

Reaction: 8-hydroxy-(+)-delta-cadinene (MNXM10444) + an oxidized flavin (MNXM729100) + H2O (WATER) = (1S,8aR)-delta-cadinene (MNXM2744) + a reduced flavin (MNXM728238) + O2 (MNXM735438)
Not balanced or not checked.
Compounds:
- 8-hydroxy-(+)-delta-cadinene (MNXM10444; metacycM:CPD-9523), C15H24O, charge 0, SMILES CC1=C[C@@H]2C(=C(C)CC[C@H]2C(C)C)C(O)C1
- an oxidized flavin (MNXM729100; chebi:60531), C12H8N4O2*, charge -1, SMILES [*]N1C2=CC(C)=C(C)C=C2N=C2C(=O)[N-]C(=O)N=C21
- H2O (WATER; mnx:WATER), H2O, charge 0, SMILES [H]O[H]
- (1S,8aR)-delta-cadinene (MNXM2744; chebi:15385), C15H24, charge 0, SMILES CC1=C[C@@H]2C(=C(C)CC[C@H]2C(C)C)CC1
- a reduced flavin (MNXM728238; chebi:62787), C12H11N4O2*, charge 0, SMILES [*]N1C2=CC(C)=C(C)C=C2NC2=C1NC(=O)NC2=O
- O2 (MNXM735438; chebi:15379), O2, charge 0, SMILES O=O
EC numbers: 1.14.14

The same reaction in each source database:
- MetaCyc RXN-9045: (+)-delta-cadinene + a reduced [NADPH-hemoprotein reductase] + dioxygen => 8-hydroxy-(+)-delta-cadinene + an oxidized [NADPH-hemoprotein reductase] + H2O
